A KEGG ortholog group

Reactions catalysed:
- Acyl-[acyl-carrier protein] + 1-Acyl-sn-glycerol 3-phosphate <=> Acyl-carrier protein + Phosphatidate (R09381)

Pathways:
- Cornified envelope formation (map04382)
- Regulation of lipolysis in adipocytes (map04923)

Diseases:
- Dorfman-Chanarin syndrome (H00736)

Functional classification:
- KEGG Orthology (KO) > Brite Hierarchies > Protein families: metabolism > Peptidases and inhibitors
- KEGG Orthology (KO) > Brite Hierarchies > Protein families: metabolism > Lipid biosynthesis proteins
- Enzymes > 2. Transferases > 2.3  Acyltransferases > 2.3.1  Transferring groups other than aminoacyl groups > 2.3.1.51  1-acylglycerol-3-phosphate O-acyltransferase
- Peptidases and inhibitors > Serine peptidases > Family S33
- Lipid biosynthesis proteins > Phospholipid acyltransferase > LPAAT/LPLAT

The ortholog described above: abhydrolase domain-containing protein 5
KEGG ortholog K13699
Symbol: ABHD5, CGI-58
EC: 2.3.1.51

Genes in model organisms:
- Homo sapiens (human): ABHD5
- Mus musculus (house mouse): Abhd5
- Rattus norvegicus (rat): Abhd5
- Danio rerio (zebrafish): abhd5a

Cross-references:
- GO: 0003841

References:
- Lass A et al. Adipose triglyceride lipase-mediated lipolysis of cellular fat stores is activated by CGI-58 and defective in Chanarin-Dorfman Syndrome. Cell Metab 3:309-19 (2006) doi:10.1016/j.cmet.2006.03.005
